DTDP-L-rhamnose biosynthesis in Arabidopsis thaliana (Mouse-ear cress)

Class: Carbohydrate biosynthesis

Member: Bifunctional dTDP-4-dehydrorhamnose 3,5-epimerase/dTDP-4-dehydrorhamnose reductase, gene NRS/ER (At1g63000), UniProt Q9LQ04, EC 1.1.1.133, 5.1.3.13
  dTDP-4-dehydro-6-deoxy-alpha-D-glucose = dTDP-4-dehydro-beta-L-rhamnose [RHEA:16969] PMID:15020741
  dTDP-beta-L-rhamnose + NADP(+) = dTDP-4-dehydro-beta-L-rhamnose + NADPH + H(+) [RHEA:21796] PMID:15020741
